TRNA modification in Leptothrix cholodnii (strain ATCC 51168 / LMG 8142 / SP-6) (Leptothrix discophora (strain SP-6))

Class: tRNA modification

Member: tRNA-cytidine(32) 2-sulfurtransferase, gene ttcA (Lcho_0101), UniProt B1Y629, EC 2.8.1.-
  cytidine(32) in tRNA + S-sulfanyl-L-cysteinyl-[cysteine desulfurase] + AH2 + ATP => 2-thiocytidine(32) in tRNA + L-cysteinyl-[cysteine desulfurase] + A + AMP + diphosphate + H(+) [RHEA:57048]
  Cofactors: Mg(2+), [4Fe-4S] cluster
  Location: Cytoplasm
  Evidence for the pathway: by sequence model
